CCDC181 (Homo sapiens): relations recorded in Comparative Toxicogenomics Database
This database curates links between chemicals and genes. Its gene-to-gene pairs are inferred by rule, often only because both genes are linked to the same chemical, so the cited papers may not show a direct effect.

CCDC181 has its expression controlled by NOG [PMID 27188386].
CCDC181 is affected by N(alpha)-methyl-L-tryptophan [PMID 31054353]; S-(1,2-dichlorovinyl)-L-cysteine [PMID 35811015]; benzo[a]pyrene [PMID 27901495]; cisplatin [PMID 27392435]; dorsomorphin [PMID 27188386]; lipopolysaccharide [PMID 35811015]; phenylmercury acetate [PMID 26272509, 27188386]; silicon dioxide [PMID 34973136]; theophylline [PMID 18951874]; titanium dioxide [PMID 34973136]; trichostatin A [PMID 26272509, 27188386]; valproic acid [PMID 25979313, 29154799]; vorinostat [PMID 27188386].